Protein lipoylation via endogenous pathway in Ostreococcus lucimarinus (strain CCE9901)

Class: Protein modification

Sub-pathway: protein N(6)-(lipoyl)lysine from octanoyl-[acyl-carrier-protein]
Step 2 of 2: Lipoyl synthase, mitochondrial, gene LIP1, UniProt A4RZ86, EC 2.8.1.8
  [[Fe-S] cluster scaffold protein carrying a second [4Fe-4S](2+) cluster] + N(6)-octanoyl-L-lysyl-[protein] + 2 oxidized [2Fe-2S]-[ferredoxin] + 2 S-adenosyl-L-methionine + 4 H(+) = [[Fe-S] cluster scaffold protein] + N(6)-[(R)-dihydrolipoyl]-L-lysyl-[protein] + 4 Fe(3+) + 2 hydrogen sulfide + 2 5'-deoxyadenosine + 2 L-methionine + 2 reduced [2Fe-2S]-[ferredoxin] [RHEA:16585]
  Cofactors: [4Fe-4S] cluster
  Location: Mitochondrion
  Function: Catalyzes the radical-mediated insertion of two sulfur atoms into the C-6 and C-8 positions of the octanoyl moiety bound to the lipoyl domains of lipoate-dependent enzymes, thereby converting the octanoylated domains into lipoylated derivatives.
  Evidence for the pathway: by sequence model
Step 2 of 2: Lipoyl synthase, chloroplastic, gene LIP1P, UniProt A4RW69, EC 2.8.1.8
  [[Fe-S] cluster scaffold protein carrying a second [4Fe-4S](2+) cluster] + N(6)-octanoyl-L-lysyl-[protein] + 2 oxidized [2Fe-2S]-[ferredoxin] + 2 S-adenosyl-L-methionine + 4 H(+) = [[Fe-S] cluster scaffold protein] + N(6)-[(R)-dihydrolipoyl]-L-lysyl-[protein] + 4 Fe(3+) + 2 hydrogen sulfide + 2 5'-deoxyadenosine + 2 L-methionine + 2 reduced [2Fe-2S]-[ferredoxin] [RHEA:16585]
  Cofactors: [4Fe-4S] cluster
  Location: Plastid, chloroplast
  Function: Catalyzes the radical-mediated insertion of two sulfur atoms into the C-6 and C-8 positions of the octanoyl moiety bound to the lipoyl domains of lipoate-dependent enzymes, thereby converting the octanoylated domains into lipoylated derivatives.
  Evidence for the pathway: by sequence model
